EC 1.1.1.309: phosphonoacetaldehyde reductase (NADH)

Class: Oxidoreductases (EC 1.-.-.-) > Acting on the CH-OH group of donors (EC 1.1.-.-) > With NAD(+) or NADP(+) as acceptor (EC 1.1.1.-)
Reaction catalysed:
- 2-hydroxyethylphosphonate + NAD(+) = phosphonoacetaldehyde + NADH + H(+)
Rhea reactions: 2-hydroxyethylphosphonate + NAD(+) = phosphonoacetaldehyde + NADH + H(+) (RHEA:28078)
Comments:
- The enzyme from Streptomyces viridochromogenes catalyzes a step in the biosynthesis of phosphinothricin tripeptide, the reduction of phosphonoacetaldehyde to 2-hydroxyethylphosphonate.
- The preferred cofactor is NADH, lower activity with NADPH.
Cofactors recorded on its proteins: Fe cation (1)
Pathways recorded on its proteins:
- Secondary metabolite biosynthesis; bialaphos biosynthesis (1)

Swiss-Prot proteins (1 in 1 organisms):
- Streptomyces viridochromogenes (strain DSM 40736 / JCM 4977 / BCRC 1201 / Tue 494): phpC (D9XF45)
